# pycnoporopepsin
EC 3.4.23.30
Class: Hydrolases > Acting on peptide bonds (peptidases) > Aspartic endopeptidases
Also called: proteinase Ia; Pycnoporus coccineus aspartic proteinase; Trametes acid proteinase

Reaction
  Similar to pepsin A, but narrower, cleaving only three bonds in the B chain of insulin: Ala14!Leu, Tyr16!Leu, and Phe24!Phe

Comment
  From the basidiomycete Pycnoporus sanguineus, formerly known as P. coccineus and Trametes sanguinea. Formerly included in EC 3.4.23.6

History
  EC 3.4.23.30 created 1992 (EC 3.4.23.6 created 1992 (EC 3.4.23.6 created 1961 as EC 3.4.4.17, transferred 1972 to EC 3.4.23.6, modified 1981 [EC 3.4.23.7, EC 3.4.23.8, EC 3.4.23.9, EC 3.4.23.10, EC 3.4.99.1, EC 3.4.99.15 and EC 3.4.99.25 all created 1972 and incorporated 1978], part incorporated 1992)

References
  Tomoda K and Shimazono H. Acid protease produced by Trametes sanguinea a wood-destroying fungus. Part I. Purification and crystallization of the enzyme. Agric Biol Chem 28:770-773 (1964)
  Tsuru D et al. Studies on mold proteases. Part II. Substrate specificity of acid protease of Rhizopus chinensis. Agric Biol Chem 33:1419-1426 (1969)
  Ichishima E et al. Substrate specificity of carboxyl proteinase from Pycnoporus coccineus, a wood-deteriorating fungus. Curr Microbiol 3:333-337 (1980)
